Reaction: 1-(2-Carboxyphenylamino)-1-deoxy-D-ribulose 5-phosphate <-> H2O + CO2 + (3-Indolyl)-glycerol phosphate (SABIO-RK)

Bacillus subtilis: indole-3-glycerol-phosphate synthase (EC 4.1.1.48), trpC (P03964). Source: Isolation and characterization of two tryptophan biosynthetic enzymes, indoleglycerol phosphate synthase and phosphoribosyl anthranilate isomerase, from Bacillus subtilis (PMID 110789).
  - 1-(2-Carboxyphenylamino)-1-deoxy-D-ribulose 5-phosphate => CO2 + (3-Indolyl)-glycerol phosphate + H2O; pH 7.8; Km(1-(2-Carboxyphenylamino)-1-deoxy-D-ribulose 5-phosphate) 5.9e-05 M, concentration(1-(2-Carboxyphenylamino)-1-deoxy-D-ribulose 5-phosphate) 0 to 0.0015 M
Escherichia coli: indole-3-glycerol-phosphate synthase (EC 4.1.1.48), trpC (P00909). Source: Differences in the catalytic mechanisms of mesophilic and thermophilic indole-3-glycerol phosphate synthase enzymes at their adaptive temperatures (PMID 22274606).
  - 1-(2-Carboxyphenylamino)-1-deoxy-D-ribulose 5-phosphate => (3-Indolyl)-glycerol phosphate + CO2 + H2O; rate law Michaelis-Menten; recombinant; pH 7.5, 37 °C; kcat/Km(1-(2-Carboxyphenylamino)-1-deoxy-D-ribulose 5-phosphate) 5.7e+06 M^-1 s^-1, kcat 9.3 ± 0.6 s^-1, Km(1-(2-Carboxyphenylamino)-1-deoxy-D-ribulose 5-phosphate) 1.6e-06 ± 3e-07 M, concentration(1-(2-Carboxyphenylamino)-1-deoxy-D-ribulose 5-phosphate) 1e-07 to 6e-05 M, concentration(unknown compound) 1e-08 M
  - 1-(2-Carboxyphenylamino)-1-deoxy-D-ribulose 5-phosphate => H2O + (3-Indolyl)-glycerol phosphate + CO2; rate law Michaelis-Menten; recombinant; pH 7.5, 25 °C; kcat 4.1 ± 0.2 s^-1, concentration(unknown compound) 1e-08 M, concentration(1-(2-Carboxyphenylamino)-1-deoxy-D-ribulose 5-phosphate) 1.2e-05 M
Escherichia coli: indole-3-glycerol-phosphate synthase (EC 4.1.1.48), trpC (P00909). Source: Modification of a catalytically important residue of indoleglycerol-phosphate synthase from Escherichia coli (PMID 2494074).
  - 1-(2-Carboxyphenylamino)-1-deoxy-D-ribulose 5-phosphate => (3-Indolyl)-glycerol phosphate + CO2 + H2O; recombinant; 37 °C; Km(1-(2-Carboxyphenylamino)-1-deoxy-D-ribulose 5-phosphate) 1.2e-06 M, kcat/Km(1-(2-Carboxyphenylamino)-1-deoxy-D-ribulose 5-phosphate) 6e+06 M^-1 s^-1, kcat 7.2 s^-1
  - 1-(2-Carboxyphenylamino)-1-deoxy-D-ribulose 5-phosphate => (3-Indolyl)-glycerol phosphate + H2O + CO2
Escherichia coli: indole-3-glycerol-phosphate synthase (EC 4.1.1.48), trpC (P00909). Source: Indoleglycerol phosphate synthase-phosphoribosyl anthranilate isomerase: comparison of the bifunctional enzyme from Escherichia coli with engineered monofunctional domains (PMID 7727400).
  - 1-(2-Carboxyphenylamino)-1-deoxy-D-ribulose 5-phosphate => H2O + CO2 + (3-Indolyl)-glycerol phosphate; rate law Michaelis-Menten; recombinant; 25 °C; kcat 3.6 s^-1, concentration(unknown compound) 3.35e-09 M, Km(1-(2-Carboxyphenylamino)-1-deoxy-D-ribulose 5-phosphate) 4.2e-07 M, concentration(1-(2-Carboxyphenylamino)-1-deoxy-D-ribulose 5-phosphate) 0 to 3e-06 M, kcat/Km(1-(2-Carboxyphenylamino)-1-deoxy-D-ribulose 5-phosphate) 8.6e+06 M^-1 s^-1
  - 1-(2-Carboxyphenylamino)-1-deoxy-D-ribulose 5-phosphate => H2O + CO2 + (3-Indolyl)-glycerol phosphate
  - 1-(2-Carboxyphenylamino)-1-deoxy-D-ribulose 5-phosphate => H2O + (3-Indolyl)-glycerol phosphate + CO2
  - 1-(2-Carboxyphenylamino)-1-deoxy-D-ribulose 5-phosphate => H2O + (3-Indolyl)-glycerol phosphate + CO2; rate law Michaelis-Menten; recombinant; 25 °C; kcat/Km(1-(2-Carboxyphenylamino)-1-deoxy-D-ribulose 5-phosphate) 7.8e+06 M^-1 s^-1, concentration(1-(2-Carboxyphenylamino)-1-deoxy-D-ribulose 5-phosphate) 0 to 3e-06 M, kcat 4 s^-1, concentration(unknown compound) 3.35e-09 M, Km(1-(2-Carboxyphenylamino)-1-deoxy-D-ribulose 5-phosphate) 5.1e-07 M
  - 1-(2-Carboxyphenylamino)-1-deoxy-D-ribulose 5-phosphate => H2O + CO2 + (3-Indolyl)-glycerol phosphate; inhibited by 1-[(2-Carboxyphenyl)amino]-1-deoxy-5-O-phosphono-D-ribitol; rate law Competitive inhibition; recombinant; 25 °C; Km(1-(2-Carboxyphenylamino)-1-deoxy-D-ribulose 5-phosphate) 5.1e-07 M, Ki(1-[(2-Carboxyphenyl)amino]-1-deoxy-5-O-phosphono-D-ribitol) 1.9e-07 M, concentration(1-[(2-Carboxyphenyl)amino]-1-deoxy-5-O-phosphono-D-ribitol) 0 to 1e-06 M
  - 1-(2-Carboxyphenylamino)-1-deoxy-D-ribulose 5-phosphate => (3-Indolyl)-glycerol phosphate + H2O + CO2; inhibited by 1-[(2-Carboxyphenyl)amino]-1-deoxy-5-O-phosphono-D-ribitol
  - H2O + (3-Indolyl)-glycerol phosphate + CO2 => 1-(2-Carboxyphenylamino)-1-deoxy-D-ribulose 5-phosphate; rate law Product inhibition; recombinant; 25 °C; concentration(unknown compound) 1.2e-08 M, Ki(1-(2-Carboxyphenylamino)-1-deoxy-D-ribulose 5-phosphate) 5.4e-07 M
  - H2O + (3-Indolyl)-glycerol phosphate + CO2 => 1-(2-Carboxyphenylamino)-1-deoxy-D-ribulose 5-phosphate
Mycobacterium tuberculosis: indole-3-glycerol-phosphate synthase (EC 4.1.1.48), trpC (P9WFX7). Source: Steady-state kinetics of indole-3-glycerol phosphate synthase from Mycobacterium tuberculosis (PMID 19364491).
  - 1-(2-Carboxyphenylamino)-1-deoxy-D-ribulose 5-phosphate => (3-Indolyl)-glycerol phosphate + H2O + CO2; rate law Michaelis-Menten; recombinant; pH 7.5, 25 °C; kcat/Km(1-(2-Carboxyphenylamino)-1-deoxy-D-ribulose 5-phosphate) 2900 M^-1 s^-1, Km(1-(2-Carboxyphenylamino)-1-deoxy-D-ribulose 5-phosphate) 5.5e-05 ± 9e-06 M, kcat 0.16 ± 0.01 s^-1, concentration(1-(2-Carboxyphenylamino)-1-deoxy-D-ribulose 5-phosphate) 1e-05 to 0.0004 M
Pseudomonas aeruginosa: indole-3-glycerol-phosphate synthase (EC 4.1.1.48), trpC (P20577). Source: Characterization of the indole-3-glycerol phosphate synthase from Pseudomonas aeruginosa PAO1 (PMID 22555873).
  - 1-(2-Carboxyphenylamino)-1-deoxy-D-ribulose 5-phosphate => CO2 + H2O + (3-Indolyl)-glycerol phosphate; rate law Michaelis-Menten; recombinant; pH 8, 37 °C; kcat 11.1 ± 0.1 s^-1, Km(1-(2-Carboxyphenylamino)-1-deoxy-D-ribulose 5-phosphate) 1.13e-05 ± 2e-07 M, kcat/Km(1-(2-Carboxyphenylamino)-1-deoxy-D-ribulose 5-phosphate) 9.8e+05 M^-1 s^-1, concentration(1-(2-Carboxyphenylamino)-1-deoxy-D-ribulose 5-phosphate) 0 to 0.0001 M, concentration(unknown compound) 1e-08 M
Pyrococcus furiosus: indole-3-glycerol-phosphate synthase (EC 4.1.1.48).
  - 1-(2-Carboxyphenylamino)-1-deoxy-D-ribulose 5-phosphate => CO2 + (3-Indolyl)-glycerol phosphate + H2O; rate law Michaelis-Menten; recombinant; pH 5.5, 55 °C; concentration(unknown compound) 0.02 mg/ml, kcat 8.4 s^-1, kcat/Km(1-(2-Carboxyphenylamino)-1-deoxy-D-ribulose 5-phosphate) 6e+04 M^-1 s^-1, Vmax 0.0003333 ± 8.333e-06 mol s^-1 g^-1, concentration(1-(2-Carboxyphenylamino)-1-deoxy-D-ribulose 5-phosphate) 1e-05 to 0.01 M, Km(1-(2-Carboxyphenylamino)-1-deoxy-D-ribulose 5-phosphate) 0.00014 ± 1e-05 M
Saccharomyces cerevisiae: indole-3-glycerol-phosphate synthase (EC 4.1.1.48), TRP2 (P00899), TRP3 (P00937), TRP2 (P00899). Source: Purification and characterization of the indole-3-glycerolphosphate synthase/anthranilate synthase complex of Saccharomyces cerevisiae (PMID 3881257).
  - 1-(2-Carboxyphenylamino)-1-deoxy-D-ribulose 5-phosphate => H2O + CO2 + (3-Indolyl)-glycerol phosphate; rate law Michaelis-Menten; recombinant; pH 7.8, 37 °C; Km(1-(2-Carboxyphenylamino)-1-deoxy-D-ribulose 5-phosphate) 0.00025 M
Sulfolobus solfataricus: indole-3-glycerol-phosphate synthase (EC 4.1.1.48), trpC (Q06121). Source: Differences in the catalytic mechanisms of mesophilic and thermophilic indole-3-glycerol phosphate synthase enzymes at their adaptive temperatures (PMID 22274606).
  - 1-(2-Carboxyphenylamino)-1-deoxy-D-ribulose 5-phosphate => CO2 + (3-Indolyl)-glycerol phosphate + H2O; rate law Michaelis-Menten; recombinant; pH 7.5, 25 °C; kcat/Km(1-(2-Carboxyphenylamino)-1-deoxy-D-ribulose 5-phosphate) 2.2e+06 M^-1 s^-1, Km(1-(2-Carboxyphenylamino)-1-deoxy-D-ribulose 5-phosphate) 7.4e-08 ± 3.8e-08 M, kcat 0.16 ± 0.02 s^-1, concentration(unknown compound) 1e-08 M, concentration(1-(2-Carboxyphenylamino)-1-deoxy-D-ribulose 5-phosphate) 3e-08 to 4e-06 M
  - 1-(2-Carboxyphenylamino)-1-deoxy-D-ribulose 5-phosphate => (3-Indolyl)-glycerol phosphate + H2O + CO2; rate law Michaelis-Menten; recombinant; pH 7.5, 37 °C; Km(1-(2-Carboxyphenylamino)-1-deoxy-D-ribulose 5-phosphate) 8.8e-08 ± 4.7e-08 M, kcat 0.42 ± 0.04 s^-1, concentration(1-(2-Carboxyphenylamino)-1-deoxy-D-ribulose 5-phosphate) 3e-08 to 4e-06 M, kcat/Km(1-(2-Carboxyphenylamino)-1-deoxy-D-ribulose 5-phosphate) 4.8e+06 M^-1 s^-1, concentration(unknown compound) 1e-08 M
  - 1-(2-Carboxyphenylamino)-1-deoxy-D-ribulose 5-phosphate => H2O + (3-Indolyl)-glycerol phosphate + CO2; rate law Michaelis-Menten; recombinant; pH 7.5, 50 °C; kcat/Km(1-(2-Carboxyphenylamino)-1-deoxy-D-ribulose 5-phosphate) 5.8e+06 M^-1 s^-1, concentration(1-(2-Carboxyphenylamino)-1-deoxy-D-ribulose 5-phosphate) 3e-08 to 4e-06 M, kcat 0.51 ± 0.08 s^-1, concentration(unknown compound) 1e-08 M, Km(1-(2-Carboxyphenylamino)-1-deoxy-D-ribulose 5-phosphate) 8.8e-08 ± 4.7e-08 M
  - 1-(2-Carboxyphenylamino)-1-deoxy-D-ribulose 5-phosphate => CO2 + H2O + (3-Indolyl)-glycerol phosphate; rate law Michaelis-Menten; recombinant; pH 7.5, 75 °C; Km(1-(2-Carboxyphenylamino)-1-deoxy-D-ribulose 5-phosphate) 4.4e-08 ± 9e-09 M, concentration(unknown compound) 1e-08 M, kcat/Km(1-(2-Carboxyphenylamino)-1-deoxy-D-ribulose 5-phosphate) 1.5e+07 M^-1 s^-1, concentration(1-(2-Carboxyphenylamino)-1-deoxy-D-ribulose 5-phosphate) 3e-08 to 4e-06 M, kcat 0.67 ± 0.03 s^-1
Sulfolobus solfataricus: indole-3-glycerol-phosphate synthase (EC 4.1.1.48), trpC (Q06121). Source: Relationship of Catalysis and Active Site Loop Dynamics in the (βα)(8)-Barrel Enzyme Indole-3-glycerol Phosphate Synthase (PMID 29498826).
  - 1-(2-Carboxyphenylamino)-1-deoxy-D-ribulose 5-phosphate => CO2 + H2O + (3-Indolyl)-glycerol phosphate; rate law Michaelis-Menten; recombinant; pH 7.5, 25 °C; kcat/Km(1-(2-Carboxyphenylamino)-1-deoxy-D-ribulose 5-phosphate) 1.18e+06 M^-1 s^-1, Km(1-(2-Carboxyphenylamino)-1-deoxy-D-ribulose 5-phosphate) 8.5e-08 ± 1.5e-08 M, kcat 0.11 ± 0.02 s^-1
  - 1-(2-Carboxyphenylamino)-1-deoxy-D-ribulose 5-phosphate => CO2 + (3-Indolyl)-glycerol phosphate + H2O
  - 1-(2-Carboxyphenylamino)-1-deoxy-D-ribulose 5-phosphate => CO2 + H2O + (3-Indolyl)-glycerol phosphate
  - 1-(2-Carboxyphenylamino)-1-deoxy-D-ribulose 5-phosphate => H2O + CO2 + (3-Indolyl)-glycerol phosphate
  - 1-(2-Carboxyphenylamino)-1-deoxy-D-ribulose 5-phosphate => H2O + CO2 + (3-Indolyl)-glycerol phosphate; rate law Michaelis-Menten; recombinant; pH 7.5, 60 °C; kcat 2.1 ± 0.04 s^-1, Km(1-(2-Carboxyphenylamino)-1-deoxy-D-ribulose 5-phosphate) 1.05e-07 ± 2.3e-08 M, kcat/Km(1-(2-Carboxyphenylamino)-1-deoxy-D-ribulose 5-phosphate) 2e+07 M^-1 s^-1
Thermotoga maritima: indole-3-glycerol-phosphate synthase (EC 4.1.1.48).
  - 1-(2-Carboxyphenylamino)-1-deoxy-D-ribulose 5-phosphate => CO2 + H2O + (3-Indolyl)-glycerol phosphate; rate law Competitive inhibition; recombinant; pH 7.5, 60 °C; concentration(Phosphate) 0 to 0.001 M, Ki(Phosphate) 0.00026 M
Thermotoga maritima: indole-3-glycerol-phosphate synthase (EC 4.1.1.48), trpC (Q56319). Source: The hyperthermostable indoleglycerol phosphate synthase from Thermotoga maritima is destabilized by mutational disruption of two solvent-exposed salt bridges (PMID 10329177).
  - 1-(2-Carboxyphenylamino)-1-deoxy-D-ribulose 5-phosphate => H2O + (3-Indolyl)-glycerol phosphate + CO2; rate law Michaelis-Menten; recombinant; pH 7.5, 25 °C; concentration(unknown compound) 1e-09 M, Km(1-(2-Carboxyphenylamino)-1-deoxy-D-ribulose 5-phosphate) 6e-09 M, kcat/Km(1-(2-Carboxyphenylamino)-1-deoxy-D-ribulose 5-phosphate) 1.8e+07 M^-1 s^-1, kcat 0.11 s^-1
  - 1-(2-Carboxyphenylamino)-1-deoxy-D-ribulose 5-phosphate => H2O + CO2 + (3-Indolyl)-glycerol phosphate; rate law Michaelis-Menten; recombinant; pH 7.5, 45 °C; kcat 0.75 s^-1, kcat/Km(1-(2-Carboxyphenylamino)-1-deoxy-D-ribulose 5-phosphate) 5.4e+07 M^-1 s^-1, Km(1-(2-Carboxyphenylamino)-1-deoxy-D-ribulose 5-phosphate) 1.4e-08 M, concentration(unknown compound) 1e-09 M
  - 1-(2-Carboxyphenylamino)-1-deoxy-D-ribulose 5-phosphate => H2O + (3-Indolyl)-glycerol phosphate + CO2; rate law Michaelis-Menten; recombinant; pH 7.5, 60 °C; Km(1-(2-Carboxyphenylamino)-1-deoxy-D-ribulose 5-phosphate) 5.3e-08 M, kcat 3.24 s^-1, concentration(unknown compound) 1e-09 M, kcat/Km(1-(2-Carboxyphenylamino)-1-deoxy-D-ribulose 5-phosphate) 6.1e+07 M^-1 s^-1
  - 1-(2-Carboxyphenylamino)-1-deoxy-D-ribulose 5-phosphate => (3-Indolyl)-glycerol phosphate + CO2 + H2O; rate law Michaelis-Menten; recombinant; pH 7.5, 80 °C; kcat 15.4 s^-1, concentration(unknown compound) 1e-09 M, kcat/Km(1-(2-Carboxyphenylamino)-1-deoxy-D-ribulose 5-phosphate) 1.25e+08 M^-1 s^-1, Km(1-(2-Carboxyphenylamino)-1-deoxy-D-ribulose 5-phosphate) 1.23e-07 M
  - 1-(2-Carboxyphenylamino)-1-deoxy-D-ribulose 5-phosphate => H2O + CO2 + (3-Indolyl)-glycerol phosphate; rate law Competitive product inhibition; recombinant; pH 7.5, 25 °C; Ki((3-Indolyl)-glycerol phosphate) 3e-07 M, concentration(unknown compound) 1e-09 M
  - 1-(2-Carboxyphenylamino)-1-deoxy-D-ribulose 5-phosphate => CO2 + H2O + (3-Indolyl)-glycerol phosphate; rate law Competitive product inhibition; recombinant; pH 7.5, 45 °C; Ki((3-Indolyl)-glycerol phosphate) 3e-07 M, concentration(unknown compound) 1e-09 M
  - 1-(2-Carboxyphenylamino)-1-deoxy-D-ribulose 5-phosphate => H2O + (3-Indolyl)-glycerol phosphate + CO2; rate law Competitive product inhibition; recombinant; pH 7.5, 60 °C; Ki((3-Indolyl)-glycerol phosphate) 1.5e-06 M, concentration(unknown compound) 1e-09 M
  - 1-(2-Carboxyphenylamino)-1-deoxy-D-ribulose 5-phosphate => CO2 + (3-Indolyl)-glycerol phosphate + H2O; inhibited by Phosphate; rate law Competitive inhibition; recombinant; pH 7.5, 60 °C; Km(1-(2-Carboxyphenylamino)-1-deoxy-D-ribulose 5-phosphate) 2.6e-07 M, concentration(unknown compound) 2.2e-07 M, concentration(Phosphate) 0.001 M
  - 1-(2-Carboxyphenylamino)-1-deoxy-D-ribulose 5-phosphate => CO2 + H2O + (3-Indolyl)-glycerol phosphate
  - 1-(2-Carboxyphenylamino)-1-deoxy-D-ribulose 5-phosphate => H2O + CO2 + (3-Indolyl)-glycerol phosphate; rate law Michaelis-Menten; recombinant; pH 7.5, 60 °C; concentration(unknown compound) 1e-09 M, kcat 2.5 s^-1, Km(1-(2-Carboxyphenylamino)-1-deoxy-D-ribulose 5-phosphate) 1e-07 M, kcat/Km(1-(2-Carboxyphenylamino)-1-deoxy-D-ribulose 5-phosphate) 2.5e+07 M^-1 s^-1
  - 1-(2-Carboxyphenylamino)-1-deoxy-D-ribulose 5-phosphate => (3-Indolyl)-glycerol phosphate + H2O + CO2
  - 1-(2-Carboxyphenylamino)-1-deoxy-D-ribulose 5-phosphate => H2O + CO2 + (3-Indolyl)-glycerol phosphate